Regulator: MED27 (mediator complex subunit 27)
Species: Homo sapiens
Database: CollecTRI2
Regulator class: transcription cofactor
Content: signed links from curated resources and from text mining of abstracts (ExTRI2); counts in brackets are statements of an increase or a decrease

Activated targets (7):
- ABCB1 (ATP binding cassette subfamily B member 1): ExTRI2; PMID 28807921
- AKT1 (AKT serine/threonine kinase 1): ExTRI2; PMID 26797421
- BCL2 (BCL2 apoptosis regulator): ExTRI2; PMID 26797421
- CTNNB1 (catenin beta 1): ExTRI2; PMID 29730647, 36371844
- ISYNA1 (inositol-3-phosphate synthase 1): ExTRI2 (2 up, 0 down); PMID 26797421
- MAPK1 (mitogen-activated protein kinase 1): ExTRI2; PMID 26797421
- MMP9 (matrix metallopeptidase 9): ExTRI2; PMID 26797421

Repressed targets (2):
- CHUK (component of inhibitor of nuclear factor kappa B kinase complex): ExTRI2; PMID 33162555
- KLF4 (KLF transcription factor 4): ExTRI2; PMID 36786527

Targets with no sign in the literature, given a positive sign by the database's default rules (1):
- NANOG (Nanog homeobox): ExTRI2; PMID 26198214
